Pyridoxine 5'-phosphate biosynthesis in Psychrobacter arcticus (strain DSM 17307 / VKM B-2377 / 273-4)

Class: Cofactor biosynthesis

Sub-pathway: pyridoxine 5'-phosphate from D-erythrose 4-phosphate
Step 2 of 5: Erythronate-4-phosphate dehydrogenase, gene pdxB (Psyc_0272), UniProt Q4FV16, EC 1.1.1.290
  4-phospho-D-erythronate + NAD(+) = (R)-3-hydroxy-2-oxo-4-phosphooxybutanoate + NADH + H(+) [RHEA:18829]
  Location: Cytoplasm
  Evidence for the pathway: by sequence model
Step 5 of 5: Pyridoxine 5'-phosphate synthase, gene pdxJ (Psyc_0336), UniProt Q4FUV3, EC 2.6.99.2
  3-amino-2-oxopropyl phosphate + 1-deoxy-D-xylulose 5-phosphate = pyridoxine 5'-phosphate + phosphate + 2 H2O + H(+) [RHEA:15265]
  Location: Cytoplasm
  Evidence for the pathway: by sequence model
